L-carnitine degradation I

Organism: Escherichia coli K-12 MG1655
Source: EcoCyc 27.1

Identifier: CARNMET-PWY
Synonyms: L-carnitine respiration
Pathway class: Anaerobic Respiration; Carnitine Degradation
Evidence: experimental

Summary:
In the absence of exogenous electron acceptors like nitrate, nitrite, fumarate, dimethyl sulfoxide or trimethylamine-N-oxide, the addition of L-carnitine stimulates the anaerobic growth of E. coli. During anaerobic growth in the presence of carbon and nitrogen sources, E. coli is able to catalyze the dehydration and reduction of L-carnitine to γ-butyrobetaine via a cyclic pathway of CoA-linked intermediates. The carbon and nitrogen skeleton of carnitine is not assimilated. The carnitine pathway may play more than one role in the cell: generation of an osmoprotectant and generation of an external electron acceptor in anaerobic respiration. [PMID 8631699, 7815937, 7473063, 8060125, 9037756, 10209289, 10978161, 11551212, 15518548]

FixA and FixB are proposed to act in the transfer of electrons to crotonobetaine reductase (CaiA) [PMID 12081978].

Steps:
1. crotonobetainyl-CoA + a reduced electron-transfer flavoprotein => γ-butyrobetainyl-CoA + an oxidized electron-transfer flavoprotein + H+ (EC 1.3.8.13; CROBETREDUCT-RXN)
   enzyme: crotonobetainyl-CoA reductase, encoded by caiA (b0039); cofactors: FAD; inhibited by Hg2+, EDTA, D-carnitine, γ-butyrobetaine (competitive), Cu2+, choline; evidence: experimental, PMID 23718679, 10978161. Note: Crotonobetaine reductase rather than crotonobetainyl-CoA reductase activity was measured in [PMID 8060125, 10209289].
   follows step 5
2. L-carnitine + γ-butyrobetainyl-CoA => L-carnitinyl-CoA + γ-butyrobetaine (EC 2.8.3.21; RXN0-3601)
   enzyme: γ-butyrobetainyl-CoA:carnitine CoA transferase, encoded by caiB (b0038); evidence: experimental, PMID 11551212
3. γ-butyrobetaine [in] + L-carnitine [out] => γ-butyrobetaine [out] + L-carnitine [in] (TRANS-RXN-100; location: inner membrane (sensu Gram-negative Bacteria))
   enzyme: L-carnitine:γ-butyrobetaine antiporter, encoded by caiT (b0040); Km L-carnitine 80 µM; evidence: experimental, PMID 9573142, 12163501
4. coenzyme A + L-carnitine + ATP => L-carnitinyl-CoA + AMP + diphosphate (EC 6.2.1.48; LCARNCOALIG-RXN)
   enzyme: carnitine—CoA ligase, encoded by caiC (b0037); evidence: experimental, PMID 18266698
5. L-carnitinyl-CoA <=> crotonobetainyl-CoA + H2O (EC 4.2.1.149; CARNDETRU-RXN)
   enzyme: crotonobetainyl-CoA hydratase, encoded by caiD (b0036); Km crotonobetainyl-CoA 12 µM; evidence: experimental, PMID 11551212. Note: The enzyme was purified from E. coli O44:K74 [PMID 11551212].
   follows step 2

Genes (5): caiA, caiB, caiT, caiC, caiD
